Pan-cancer analysis reveals TAp63-regulated oncogenic lncRNAs that promote cancer progression through AKT activation
Pan-cancer analysis reveals TAp63-regulated oncogenic lncRNAs that promote cancer progression through AKT activation. Marco Napoli, et al. Nat Commun. 2020;11:5156. PMC7561725, F7

In normal cells (e.g. MCF10A cells) the tumour and metastasis suppressor TAp63 inhibits the expression of TROLL-2 and TROLL-3, while NOLC1 interacts with WDR26 and promotes the accumulation of WDR26 in the nucleus. In cancer cells (e.g. CA1D cells), instead, mutant p53 inhibits TAp63, thus allowing for the expression of TROLL-2 and TROLL-3. These lncRNAs counteract the interaction between NOLC1 and WDR26, while promoting the binding of WDR26 to AKT. As a consequence, the PI3K/AKT pathway is activated and can sustain tumour formation and progression.

Possible Homo sapiens genes, matched automatically to the figure's text: WDR26, PIK3CA, PIK3CG, PIK3R3, PIK3R4, PIK3CB, PIK3CD, PIK3R5, PIK3R6, AKT2, AKT3, AKT1, NOLC1
